Pathway: (R)-pantothenate biosynthesis
Organism: Methylococcus capsulatus (strain ATCC 33009 / NCIMB 11132 / Bath)

Class: Cofactor biosynthesis

Sub-pathway: (R)-pantoate from 3-methyl-2-oxobutanoate
Step 1 of 2: 3-methyl-2-oxobutanoate hydroxymethyltransferase, gene panB (MCA2314), UniProt Q605H0, EC 2.1.2.11
  (6R)-5,10-methylene-5,6,7,8-tetrahydrofolate + 3-methyl-2-oxobutanoate + H2O = 2-dehydropantoate + (6S)-5,6,7,8-tetrahydrofolate [RHEA:11824]
  Cofactors: Mg(2+)
  Location: Cytoplasm
  Function: Catalyzes the reversible reaction in which hydroxymethyl group from 5,10-methylenetetrahydrofolate is transferred onto alpha-ketoisovalerate to form ketopantoate.
  Evidence for the pathway: by sequence model

Sub-pathway: beta-alanine from L-aspartate
Step 1 of 1: Aspartate 1-decarboxylase, gene panD (MCA2316), UniProt Q605G8, EC 4.1.1.11
  L-aspartate + H(+) = beta-alanine + CO2 [RHEA:19497]
  Cofactors: pyruvate
  Location: Cytoplasm
  Function: Catalyzes the pyruvoyl-dependent decarboxylation of aspartate to produce beta-alanine.
  Evidence for the pathway: by sequence model

Sub-pathway: (R)-pantothenate from (R)-pantoate and beta-alanine
Step 1 of 1: Pantothenate synthetase, gene panC (MCA2315), UniProt Q605G9, EC 6.3.2.1
  (R)-pantoate + beta-alanine + ATP = (R)-pantothenate + AMP + diphosphate + H(+) [RHEA:10912]
  Location: Cytoplasm
  Evidence for the pathway: by sequence model
